MNXR97344: Linoleate desaturase (18:2(9Z,12Z)/18:4(5Z,9Z,12Z,15Z))

Reaction: 2 NADH + Diacylglyceryl-N,N,N-trimethylhomoserine (18:1(9Z)/18:4(5Z,9Z,12Z,15Z)) + O2 = Diacylglyceryl-N,N,N-trimethylhomoserine (18:2(9Z,12Z)/18:4(5Z,9Z,12Z,15Z)) + 2 NAD(+) + 2 H2O
Not balanced or not checked.
Compounds:
- NADH (MNXM10; chebi:57945), C21H27N7O14P2, charge -2, SMILES NC(=O)C1=CN([C@@H]2O[C@H](COP(=O)([O-])OP(=O)([O-])OC[C@H]3O[C@@H](N4C=NC5=C4N=CN=C5N)[C@H](O)[C@@H]3O)[C@@H](O)[C@H]2O)C=CC1
- Diacylglyceryl-N,N,N-trimethylhomoserine (18:1(9Z)/18:4(5Z,9Z,12Z,15Z)) (MNXM146552; biggM:dgts1819Z1845Z9Z12Z15Z)
- O2 (MNXM735438; chebi:15379), O2, charge 0, SMILES O=O
- Diacylglyceryl-N,N,N-trimethylhomoserine (18:2(9Z,12Z)/18:4(5Z,9Z,12Z,15Z)) (MNXM146382; biggM:dgts1829Z12Z1845Z9Z12Z15Z)
- NAD(+) (MNXM8; chebi:57540), C21H26N7O14P2, charge -1, SMILES NC(=O)C1=CC=C[N+]([C@@H]2O[C@H](COP(=O)([O-])OP(=O)([O-])OC[C@H]3O[C@@H](N4C=NC5=C4N=CN=C5N)[C@H](O)[C@@H]3O)[C@@H](O)[C@H]2O)=C1
- H2O (WATER; mnx:WATER), H2O, charge 0, SMILES [H]O[H]

The same reaction in each source database:
- BiGG DGTSDS1829Z12Z1845Z9Z12Z15Z1 (Linoleate desaturase (18:2(9Z,12Z)/18:4(5Z,9Z,12Z,15Z))): 2 H2O H2O + 2 Nicotinamide adenine dinucleotide + Diacylglyceryl-N,N,N-trimethylhomoserine (18:2(9Z,12Z)/18:4(5Z,9Z,12Z,15Z)) = 2 Nicotinamide adenine dinucleotide - reduced + O2 O2 + Diacylglyceryl-N,N,N-trimethylhomoserine (18:1(9Z)/18:4(5Z,9Z,12Z,15Z))
- ModelSEED rxn34947 (linoleate desaturase (18:2(9Z,12Z)/18:4(5Z,9Z,12Z,15Z)); R_DGTSDS1829Z12Z1845Z9Z12Z15Z1): 2 NADH + O2 + 2 H+ + diacylglyceryl-N,N,N-trimethylhomoserine (18:1(9Z)/18:4(5Z,9Z,12Z,15Z)) = 2 H2O + 2 NAD + diacylglyceryl-N,N,N-trimethylhomoserine (18:2(9Z,12Z)/18:4(5Z,9Z,12Z,15Z))
